Organism: Buchnera aphidicola subsp. Acyrthosiphon pisum (strain Tuc7)

Member: Phospho-N-acetylmuramoyl-pentapeptide-transferase, gene mraY (BUAPTUC7_217), UniProt B8D7C2, EC 2.7.8.13
  UDP-N-acetyl-alpha-D-muramoyl-L-alanyl-gamma-D-glutamyl-meso-2,6-diaminopimeloyl-D-alanyl-D-alanine + di-trans,octa-cis-undecaprenyl phosphate = di-trans,octa-cis-undecaprenyl diphospho-N-acetyl-alpha-D-muramoyl-L-alanyl-D-glutamyl-meso-2,6-diaminopimeloyl-D-alanyl-D-alanine + UMP [RHEA:28386]
  Cofactors: Mg(2+)
  Location: Cell inner membrane; Multi-pass membrane protein
  Function: Catalyzes the initial step of the lipid cycle reactions in the biosynthesis of the cell wall peptidoglycan: transfers peptidoglycan precursor phospho-MurNAc-pentapeptide from UDP-MurNAc-pentapeptide onto the lipid carrier undecaprenyl phosphate, yielding undecaprenyl-pyrophosphoryl-MurNAc-pentapeptide, known as lipid I.
  Evidence for the pathway: by sequence model
Member: UDP-N-acetylglucosamine 1-carboxyvinyltransferase, gene murA (BUAPTUC7_380), UniProt B8D7S1, EC 2.5.1.7
  phosphoenolpyruvate + UDP-N-acetyl-alpha-D-glucosamine = UDP-N-acetyl-3-O-(1-carboxyvinyl)-alpha-D-glucosamine + phosphate [RHEA:18681]
  Location: Cytoplasm
  Function: Cell wall formation. Adds enolpyruvyl to UDP-N-acetylglucosamine.
  Evidence for the pathway: by sequence model
Member: UDP-N-acetylmuramate--L-alanine ligase, gene murC (BUAPTUC7_213), UniProt B8D7B8, EC 6.3.2.8
  UDP-N-acetyl-alpha-D-muramate + L-alanine + ATP = UDP-N-acetyl-alpha-D-muramoyl-L-alanine + ADP + phosphate + H(+) [RHEA:23372]
  Location: Cytoplasm
  Evidence for the pathway: by sequence model
Member: UDP-N-acetylmuramoylalanine--D-glutamate ligase, gene murD (BUAPTUC7_216), UniProt B8D7C1, EC 6.3.2.9
  UDP-N-acetyl-alpha-D-muramoyl-L-alanine + D-glutamate + ATP = UDP-N-acetyl-alpha-D-muramoyl-L-alanyl-D-glutamate + ADP + phosphate + H(+) [RHEA:16429]
  Location: Cytoplasm
  Evidence for the pathway: by sequence model
Member: UDP-N-acetylglucosamine--N-acetylmuramyl-(pentapeptide) pyrophosphoryl-undecaprenol N-acetylglucosamine transferase, gene murG (BUAPTUC7_214), UniProt B8D7B9, EC 2.4.1.227
  di-trans,octa-cis-undecaprenyl diphospho-N-acetyl-alpha-D-muramoyl-L-alanyl-D-glutamyl-meso-2,6-diaminopimeloyl-D-alanyl-D-alanine + UDP-N-acetyl-alpha-D-glucosamine = di-trans,octa-cis-undecaprenyl diphospho-[N-acetyl-alpha-D-glucosaminyl-(1->4)]-N-acetyl-alpha-D-muramoyl-L-alanyl-D-glutamyl-meso-2,6-diaminopimeloyl-D-alanyl-D-alanine + UDP + H(+) [RHEA:31227]
  Location: Cell inner membrane; Peripheral membrane protein; Cytoplasmic side
  Function: Cell wall formation. Catalyzes the transfer of a GlcNAc subunit on undecaprenyl-pyrophosphoryl-MurNAc-pentapeptide (lipid intermediate I) to form undecaprenyl-pyrophosphoryl-MurNAc-(pentapeptide)GlcNAc (lipid intermediate II).
  Evidence for the pathway: by sequence model
Member: Glutamate racemase, gene murI (BUAPTUC7_548), UniProt B8D878, EC 5.1.1.3
  L-glutamate = D-glutamate [RHEA:12813]
  Evidence for the pathway: by sequence model

Pathway: peptidoglycan biosynthesis (cell wall biogenesis) in Buchnera aphidicola subsp. Acyrthosiphon pisum (strain Tuc7).
